# Polycomb repressive complex 1
Type: complex
Organism: Homo sapiens
Identifier: SIGNOR-C408
Members: BMI1, PCGF2, PHC1, CBX2, PHC2, RNF2

Curated causal relations that act on it:
- AUTS2 (Autism susceptibility gene 2 protein) down-regulates the activity of Polycomb repressive complex 1 (complex) by binding.
  Evidence (PMID 25519132; Homo sapiens, HEK-293 cell): We investigated the role of AUTS2 as part of a previously identified PRC1 complex (PRC1-AUTS2), and in the context of neurodevelopment. In contrast to the canonical role of PRC1 in gene repression, PRC1-AUTS2 activates transcription. Biochemical studies demonstrate that the CK2 component of PRC1-AUTS2 neutralizes PRC1 repressive activity, whereas AUTS2-mediated recruitment of P300 leads to gene activation.
- BMI1 (Polycomb complex protein BMI-1) is a component of Polycomb repressive complex 1 (complex).
  Evidence (PMID 31608994; Homo sapiens): PRC1 has been categorised into canonical and noncanonical/variant PRC1; canonical PRC1 (Morey, Aloia, Cozzuto, Benitah, & Di Croce, 2013) includes chromobox (Cbx) proteins, Ring1, human polyhomeotic homologue protein (Hph) and polycomb ring finger (Pcgf) (Pcgf2/Mel18 and Pcgf4/Bmi1) proteins whereas noncanonical/variant PRC1 involves RING1 and YY1 binding protein (Rybp), Ring1 and Pcgf (Pcgf 1–6) proteins (Wu, Johansen, & Helin, 2013). Figure 3 illustrates the various proteins that form the canonical and noncanonical PRC1. The Ring1 along with Pcgf2/4 forms a core heterodimer which interacts with other accessory components of PRC1 complex through C‐terminal ring finger and WD40 ubiquitin‐like (RAWUL) domains see Figure 4b
- CBX2 (Chromobox protein homolog 2) is a component of Polycomb repressive complex 1 (complex).
  Evidence (PMID 31608994; Homo sapiens): PRC1 has been categorised into canonical and noncanonical/variant PRC1; canonical PRC1 (Morey, Aloia, Cozzuto, Benitah, & Di Croce, 2013) includes chromobox (Cbx) proteins, Ring1, human polyhomeotic homologue protein (Hph) and polycomb ring finger (Pcgf) (Pcgf2/Mel18 and Pcgf4/Bmi1) proteins whereas noncanonical/variant PRC1 involves RING1 and YY1 binding protein (Rybp), Ring1 and Pcgf (Pcgf 1–6) proteins (Wu, Johansen, & Helin, 2013). Figure 3 illustrates the various proteins that form the canonical and noncanonical PRC1. The Ring1 along with Pcgf2/4 forms a core heterodimer which interacts with other accessory components of PRC1 complex through C‐terminal ring finger and WD40 ubiquitin‐like (RAWUL) domains see Figure 4b
- PCGF2 (Polycomb group RING finger protein 2) is a component of Polycomb repressive complex 1 (complex).
  Evidence (PMID 31608994; Homo sapiens): PRC1 has been categorised into canonical and noncanonical/variant PRC1; canonical PRC1 (Morey, Aloia, Cozzuto, Benitah, & Di Croce, 2013) includes chromobox (Cbx) proteins, Ring1, human polyhomeotic homologue protein (Hph) and polycomb ring finger (Pcgf) (Pcgf2/Mel18 and Pcgf4/Bmi1) proteins whereas noncanonical/variant PRC1 involves RING1 and YY1 binding protein (Rybp), Ring1 and Pcgf (Pcgf 1–6) proteins (Wu, Johansen, & Helin, 2013). Figure 3 illustrates the various proteins that form the canonical and noncanonical PRC1. The Ring1 along with Pcgf2/4 forms a core heterodimer which interacts with other accessory components of PRC1 complex through C‐terminal ring finger and WD40 ubiquitin‐like (RAWUL) domains see Figure 4b
- PHC1 (Polyhomeotic-like protein 1) is a component of Polycomb repressive complex 1 (complex).
  Evidence (PMID 31608994; Homo sapiens): PRC1 has been categorised into canonical and noncanonical/variant PRC1; canonical PRC1 (Morey, Aloia, Cozzuto, Benitah, & Di Croce, 2013) includes chromobox (Cbx) proteins, Ring1, human polyhomeotic homologue protein (Hph) and polycomb ring finger (Pcgf) (Pcgf2/Mel18 and Pcgf4/Bmi1) proteins whereas noncanonical/variant PRC1 involves RING1 and YY1 binding protein (Rybp), Ring1 and Pcgf (Pcgf 1–6) proteins (Wu, Johansen, & Helin, 2013). Figure 3 illustrates the various proteins that form the canonical and noncanonical PRC1. The Ring1 along with Pcgf2/4 forms a core heterodimer which interacts with other accessory components of PRC1 complex through C‐terminal ring finger and WD40 ubiquitin‐like (RAWUL) domains see Figure 4b
- PHC2 (Polyhomeotic-like protein 2) is a component of Polycomb repressive complex 1 (complex).
  Evidence (PMID 31608994; Homo sapiens): PRC1 has been categorised into canonical and noncanonical/variant PRC1; canonical PRC1 (Morey, Aloia, Cozzuto, Benitah, & Di Croce, 2013) includes chromobox (Cbx) proteins, Ring1, human polyhomeotic homologue protein (Hph) and polycomb ring finger (Pcgf) (Pcgf2/Mel18 and Pcgf4/Bmi1) proteins whereas noncanonical/variant PRC1 involves RING1 and YY1 binding protein (Rybp), Ring1 and Pcgf (Pcgf 1–6) proteins (Wu, Johansen, & Helin, 2013). Figure 3 illustrates the various proteins that form the canonical and noncanonical PRC1. The Ring1 along with Pcgf2/4 forms a core heterodimer which interacts with other accessory components of PRC1 complex through C‐terminal ring finger and WD40 ubiquitin‐like (RAWUL) domains see Figure 4b
- RNF2 (E3 ubiquitin-protein ligase RING2) is a component of Polycomb repressive complex 1 (complex).
  Evidence (PMID 31608994; Homo sapiens): PRC1 has been categorised into canonical and noncanonical/variant PRC1; canonical PRC1 (Morey, Aloia, Cozzuto, Benitah, & Di Croce, 2013) includes chromobox (Cbx) proteins, Ring1, human polyhomeotic homologue protein (Hph) and polycomb ring finger (Pcgf) (Pcgf2/Mel18 and Pcgf4/Bmi1) proteins whereas noncanonical/variant PRC1 involves RING1 and YY1 binding protein (Rybp), Ring1 and Pcgf (Pcgf 1–6) proteins (Wu, Johansen, & Helin, 2013). Figure 3 illustrates the various proteins that form the canonical and noncanonical PRC1. The Ring1 along with Pcgf2/4 forms a core heterodimer which interacts with other accessory components of PRC1 complex through C‐terminal ring finger and WD40 ubiquitin‐like (RAWUL) domains see Figure 4b